Candidate Homo sapiens genes, from OCR of the figure and alias matching: LPL, LDLR, NPC2, NPC1, ABCA1, LCAT
Candidate Mus musculus genes, from OCR of the figure and alias matching: Lpl, hl, Ldlr, fc, Npc2, Npc1, Abca1, Lcat

Caption: Lipoprotein metabolism dysregulation in lysosomal acid lipase deficiency a) The liver secretes VLDL, which is lipolyzed in the periphery by LPL and HL to generate LDL. LDL is taken up via the LDLR and is trafficked to the lysosome for degradation. LAL hydrolyzes the cholesteryl esters and triglycerides in LDL to FFA and FC. FC prevents SREBP pathway activation, thereby decreasing de novo cholesterol biosynthesis. FC also activates the LXR pathway to increase ABCA1 expression. ABCA1 effluxes FC to an APOA1 acceptor. The FC is esterified by LCAT to form the cholesteryl ester in HDL b) In LALD, inability to hydrolyze LDL cholesteryl ester and triglyceride impairs FFA and FC generation. Decreased FC generation results in increased SREBP pathway activation, which increases de novo cholesterol biosynthesis. Decreased FC also decreases LXR pathway activation, which decreases ABCA1 expression and impairs HDL formation. Accumulation of the FC and FFAs in the lysosome causes hepatic, adrenal, and intestinal toxicity. Abbreviations: APOA1: Apolipoprotein A1; ABCA1: ATP-binding cassette transporter-1; FC: Free cholesterol; FFA: Free fatty acid; HL: Hepatic lipase; HDL-C: High-density lipoprotein cholesterol; LCAT: Lecithin-cholesterol acyltransferase; LPL: Lipoprotein lipase; LXR: Liver X receptor; LDL: Low-density lipoprotein cholesterol; LDLR: Low-density lipoprotein receptor; LAL: Lysosomal acid lipase; LALD: Lysosomal acid lipase deficiency; SREBP: Sterol regulatory element-binding protein; VLDL-C: Very-low density lipoprotein cholesterol
Paper: Persistent dyslipidemia in treatment of lysosomal acid lipase deficiency. Amanda Barone Pritchard, et al. Orphanet J Rare Dis. 2020;15:58. PMC7041253, F2
Pathway figure: Lipoprotein metabolism dysregulation in lysosomal acid lipase deficiency a) The liver secretes VLDL, which is lipolyzed in the periphery by LPL and HL to generate LDL
